EC 3.4.21.117: stratum corneum chymotryptic enzyme (BRENDA) (part 4 of 4)
Reaction: cleavage of proteins with aromatic side chains in the P1 position

Post-translational modification:
- glycoprotein; Homo sapiens [Egelrud 1993]
- glycoprotein (enzyme contains 1 potential N-glycosylation site); Homo sapiens [Hansson 1994]
- glycoprotein (recombinant and native enzyme); Homo sapiens [Hansson 1994]
- proteolytic modification (activation by thermolysin, inhibited by phosphoramidon); Homo sapiens [Ramani 2008a]
- proteolytic modification (activation of recombinant pro-kallikrein 7 by thermolysin, inhibited by phosphoramidon); Homo sapiens [Johnson 2007]
- proteolytic modification (pro-kallikrein is activated by proteolytic clavage of the Xaa15-Ile16 bond); Homo sapiens [Debela 2007]
- proteolytic modification (proKLK7 is processed and activated by meprin metalloproteases alpha and beta, which need to activated themselves by specifically by KLK4, KLK5, and KLK8, overview. Meprins cleave within the N-terminal region of proKLK7. This triggering leads to an accelerated activation of KLK7 (approximately 150%) in the presence of trypsin, overview); Homo sapiens [Ohler 2010]
- proteolytic modification (recombinant enzyme proform is activated by digestion with trypsin); Homo sapiens [Hansson 1994]

Variants:
- KLK7 is overexpressed in the pancreatic cancer cell line BxPC-3, and in vitro cell adhesion assays are performed to determine alterations in cell adhesion to collagen I, fibronectin, and vitronectin compared with vector-transfected cells. Changes in cell surface expression of alphavbeta3 integrin are examined by flow cytometry, and the release of soluble urokinase-type plasminogen activator receptor (uPAR) is monitored by Western blot analysis. The expression of KLK7 in BxPC-3 cells leads to reduced adhesion to vitronectin but not collagen I or fibronectin. Loss of cell adhesion to vitronectin is not caused by changes in the level of alphavbeta3 integrin cell surface expression. A significant increase in the amount of uPAR shed is observed in KLK7-expressing cells compared with vector-transfected control cells; Homo sapiens [Ramani 2008c]
- the individual risk of eczema conferred by the SPINK5 polymorphism rs2303067 (Glu420Lys) and a previously described insertion in the 3'-untranslated region of KLK7 and potential epistatic effects between these variants and filaggrin mutations are analysed in patients with eczema and healthy counterparts. No association is seen with the SPINK5 or KLK7 variants. A weaker effect is observed for the SPINK5 variant with maternal transmission in the family-based study; Homo sapiens [Weidinger 2008]
- analysis (ELISA-type immunoassay for human kallikrein quantification); Homo sapiens [Kishi 2004]
- H41F (mutant is inhibited by Zn2+ as the wild type enzyme); Homo sapiens [Debela 2007]
- H41F (site-directed mutagenesis, the mutant is inhibited by Zn2+ like the wild-type enzyme); Homo sapiens [Debela 2007]
- H99A (mutant exhibits virtually no Zn2+ inhibition); Homo sapiens [Debela 2007]
- H99A (site-directed mutagenesis, the mutant shows resistance against inhibition by Zn2+ in contrast to the wild-type enzyme); Homo sapiens [Debela 2007]
- S195A (mutation in catalytic triad, shows residual catalytic activity); Homo sapiens [Silva 2017]
- S195A/D102N (inactive); Homo sapiens [Silva 2017]

Subunits:
- molecular structure of kallikrein 7; Homo sapiens [Fernandez 2007]
- tertiary and primary structure of kallikrein 7, overview; Homo sapiens [Debela 2007]
- three-dimensional structure and specific substrate site, involving conserved residues Ala190-Ser195, Val213-Cys220 and Pro225-Tyr228, molecular modeling, overview; Homo sapiens [Fernandez 2008]
- x * 25000, SDS-PAGE; Homo sapiens [Lundstrom 1991, Egelrud 1993]
- x * 9000 + x * 19000, SDS-PAGE; Rattus norvegicus [El Moujahed 1990]

Molecular weight:
- 19000 Da (x * 9000 + x * 19000, SDS-PAGE); Rattus norvegicus [El Moujahed 1990]
- 25000 Da (x * 25000, SDS-PAGE); Homo sapiens [Lundstrom 1991, Egelrud 1993]
- 9000 Da (x * 9000 + x * 19000, SDS-PAGE); Rattus norvegicus [El Moujahed 1990]

pH optimum:
- enzyme shows optimal activity at neutral pH, and retains significant activity at acidic pH; Homo sapiens [Eissa 2008]
- 5.5 (proteolysis of corneodesmosin); Homo sapiens [Eissa 2008]
- 5.6 (assay at); Homo sapiens [Doering 2009]
- 7 (assay at); Homo sapiens [Nylander-Lundqvist 1997]
- 7.2 (assay at); Homo sapiens [Skytt 1995]
- 7.4 (assay at); Homo sapiens [Deraison 2007]
- 7.5 (assay at); Homo sapiens [Debela 2007, Ramani 2008a, Oliveira 2015]
- 7.5-8.5 (assay at); Homo sapiens [Johnson 2007]
- 8; Homo sapiens [Lundstrom 1991]
- 8 (assay at); Homo sapiens [Egelrud 1993, Franzke 1996, Arama 2015]
- 9 (assay at); Rattus norvegicus [El Moujahed 1990]

pH range:
- 5.5-8 (no activity at pH 4.0, highest activity at 8.0); Homo sapiens [Lundstrom 1991]

Temperature optimum:
- 25 °C (assay at); Homo sapiens [Deraison 2007, Debela 2007]
- 25-37 °C (assay at); Homo sapiens [Oliveira 2015]
- 37 °C (assay at); Rattus norvegicus, Homo sapiens [El Moujahed 1990, Egelrud 1993, Skytt 1995, Franzke 1996, Nylander-Lundqvist 1997, Ramani 2008a, Johnson 2007, Fernandez 2008, Ramani 2008b, Arama 2015]

Crystal structure:
- analysis of crystal structure of KLK7: owing to the conformational restrictions of the relatively narrow S1 pocket, the formation of a stabilizing hydrogen bond between the P1-Tyr-OH and the carboxamide of Asn189 has to be mediated by a water molecule. The S2 subsite is less separated from the S4 subsite than in KLK4-6 and less limited in size owing to a different position of the His99 imidazole side chain, which may also contribute to the capacity for the adaptation to P2 side chains of various size; Homo sapiens [Debela 2008]
- in complex with inhibitor 1-(2-chlorobenzene-1-sulfonyl)-5-methyl-3-(2-methyl-4,5-dihydro-1H-imidazol-4-yl)-1H-indole. 2-Chlorobenzene inserts into the S1 pocket, the methyl group on the imidazoline ring is located at the S2 site composed of side chains of His99, Asp102, His57, and Ser214; Mus musculus [Murafuji 2019]
- kallikrein 7 bound to inhibitors succinyl-Ala-Ala-Pro-Phe-chloromethyl ketone and Ala-Ala-Phe-chloromethyl ketone, sitting-drop vapor diffusion method at 18°C, 0.001 ml protein solution, containing 7 mg/ml enzyme-inhibitor complex, is mixed with 0.001 ml reservoir solution containing 100 mM [bis(2-hydroxyethyl)amino]tris(hydroxymethyl)-methane-HCl, pH 6.0, 25% PEG 3350, and 2.5 M Li2SO4, equilibration against reservoir solution, X-ray diffraction structure determination and analysis at 1.0-2.5 A resolution; Homo sapiens [Debela 2007]
- purified recombinant enzyme bound to specific inhibitor LEKTI domain 6, 8 mg/ml protein in sodium phosphate buffer, pH 7.5, with a reservoir solution containing 3.2 M ammonium sulfate in 0.1 M HEPES, pH 7.0, X-ray diffraction structure determination and anaylsis at 2.8 A resolution; Homo sapiens [Fernandez 2008]
- purified recombinant His-tagged enzyme, sitting-drop vapour-diffusion method, 22°C, 0.0001 ml of 8 mg/ml protein in 50 mM sodium phosphate buffer, pH 7.5, mixed with 0.0001 ml of reservoir solution, X-ray diffraction structure determination and anaylsis at 2.8 A resolution; Homo sapiens [Fernandez 2007]
- sitting drop vapour diffusion method, with 100 mM [bis(2-hydroxyethyl)amino]tris(hydroxymethyl)-methane-HCl, pH 6.0, 25% PEG 3350, and 2.5 M Li2SO4 or with 100 mM sodium cacodylate, pH 6.5, 200 mM magnesium acetate, and 30% (v/v) 2-methyl-2,4-pentanediol; Homo sapiens [Debela 2007]
- two crystal structures of KLK7 are solved with either of two covalently bound chloromethyl ketone (CMK) inhibitors. Overall, the S1 pocket of KLK7 is larger and more hydrophobic than those of the tryptic KLK4, 5, and 6. The hydrophobicity of the S1 pocket is enhanced by the presence of Ala190 instead of Ser190, and at the bottom of the pocket, Asn189, a polar residue, replaces Asp189, a negatively charged residue. Consistent with specificity, Asn189 insteadof Asp189 would reduce the affinity of KLK7 for basic P1 side chains and allow binding of non-polar residues. The size and shape of the S1 pocket is well suited to accommodate residues with medium and large side chains, explaining the modified chymotryptic specificity. Tyr may be favored over Phe at P1 because of the potential of the carboxyamide group of Asn189 to hydrogen bond to a buried hydroxyl group; Homo sapiens [Debela 2008]

Cloning:
- cloning from keratinocyte library, DNA and RNA sequence determination and analysis, expression of the enzyme in its proform in murine C127 cells, enzyme activation by trypsin; Homo sapiens [Hansson 1994]
- development of an in situ quantitative method of protein expression detection; Homo sapiens [Psyrri 2008]
- DNA sequence determination and analysis, gene KLK7 mapps to chromosomal locus 19q13.3-13.4, human kallikrein gene family locus; Homo sapiens [Yousef 2000]
- enzyme overexpression in HT-29 cells resulting in increased cell proliferation; Homo sapiens [Walker 2014]
- expressed as a His-tagged fusionprotein in Escherichia coli; Homo sapiens [Doering 2009]
- expressed in Escherichia coli and in a baculovirus-insect cell system; Homo sapiens [Debela 2007]
- expressed in Escherichia coli M15(pREP4) cells; Homo sapiens [Debela 2006]
- expressed in the neuroblastoma cell line SH-SY5Y; Homo sapiens [Prezas 2006b]
- expression analysis by quantitative RT PCR analysis; Mus musculus, Homo sapiens [Pettus 2009]
- expression in Pichia pastoris; Homo sapiens [de Veer 2017, Silva 2017]
- gene KLK7, DNA and amino acid sequence determination and analysis, expression anaysis and microsatellite-based association mapping, allele sizes and distribution of KLK7, overview; Canis lupus familiaris [Stenshamn 2006]
- gene KLK7, encoded on chromosome 19, expression of His-tagged enzyme in Escherichia coli strain BL21(DE3)SS with secretion to the the bacterial periplasm; Homo sapiens [Fernandez 2007]
- gene KLK7, expression in Escherichia coli with secretion to the the bacterial periplasm; Homo sapiens [Fernandez 2008]
- gene KLK7, expression profiling in BxPC-3 cells from pancreatic adenocarcinomas; Homo sapiens [Johnson 2007]
- gene KLK7, genetic organization and structure of the kallikrein gene family, clustered on chromosome 19q13.3-q13.4; Homo sapiens [Yousef 2001]
- gene KLK7, overexpression in breast cancer cell lines aMCF-7, OVMZ-6, and MDA-231, quantitative expression analysis in wild-type native cells and in transfected cells, overview; Homo sapiens [Baretton 2006]
- gene KLK7, stable expression of pro-kallikrein 7 in HEK-293F cells, secretion of the recombinant protein to the cell culture supernatant, activation of the recombinant enzyme by thermolysin; Homo sapiens [Ramani 2008a]
- KLK genes are located on chromosome 19q13.4; Homo sapiens [Talieri 2009]
- recombinant kallikrein 7 is produced in HEK 293T cells; Homo sapiens [Kishi 2004]
- stable overexpression of KLK7-253 in SKOV-3 cells, leading to formation of multicellular aggregates, MCAs, that promote cell survival and chemoresistance, with involvement of KLK7 and integrin-regulated cell adhesion. KLK7-253 cells form MCAs invade into mesothelial cell monolayers; Homo sapiens [Dong 2010]
- the gene encoding the enzyme is localized at chromosome locus 19q13.4, recombinant expression in an insect cell line using the baculovirus transfection system; Homo sapiens [Oliveira 2015]
- transgenic mice overexpressing human scce-gene. Epidermal hyperproliferation and decreased skin barrier function in mice overexpressing stratum corneum chymotryptic enzyme; Homo sapiens [Ny 2004]

Purification:
- nickel-nitrilotriacetic acid-Sepharose column chromatography and benzamidine-Sepharose column chromatography; Homo sapiens [Debela 2006]
- partially; Homo sapiens [Lundstrom 1991]
- recombinant; Homo sapiens [Kishi 2004]
- recombinant and native enzyme; Homo sapiens [Hansson 1994]
- recombinant His-tagged enzyme from Escherichia coli strain BL21(DE3)SS periplasm by nickel affinity chromatography; Homo sapiens [Fernandez 2007]
- recombinant kallikrein 7 from HEK-293F cell culture supernatant by ultrafiltration and dialysis, anion exchange chromatography, and heparin affinity chromatography, followed by metal affinity on an iminodiacetic acid epoxy resin column, elution with L-histidine from the latter column, to homogeneity; Homo sapiens [Ramani 2008a]

Application:
- diagnostics (human kallikrein 7 can potentially be used as a biomarker for the characterization of different stages of cervical disease); Homo sapiens [Termini 2010]
- diagnostics (potential biomarkers for several carcinomas and other diseases, prognostic value of KLK7 mRNA expression in colorectal cancer tissue giving, upregulation of KLK7 expression gives a poor prognosis, overview); Homo sapiens [Talieri 2009]
- diagnostics (the enzyme is a biomarker for advanced ovarian carcinoma using a novel in situ quantitative method of protein expression, overview); Homo sapiens [Psyrri 2008]
- diagnostics (the enzyme is a potential biomarker of ovarian cancer); Homo sapiens [Debela 2007]
- diagnostics (the enzyme is a prognostic biomarker for ovarian cancer, but cannot be used independent from other markers, overview); Homo sapiens [Shan 2006]
- diagnostics (the enzyme might be a prognostic biomarker for breast cancer); Homo sapiens [Baretton 2006]
- medicine (because the enzyme appears only in abundance in tumor tissue and contains a secretion signal sequence, suggesting that the enzyme is secreted, it may prove to be a useful diagnostic/prognostic tool for the detection of metastatic or recurrent disease or as a novel molecular target for cervical cancer therapy); Homo sapiens [Santin 2004]
- medicine (breast cancer patients with KLK7 positive tumors have relatively shorter disease-free survival and overall survival than patients with KLK7 negative tumors. KLK7 gene expression may be used as a marker of unfavorable prognosis for breast cancer patients); Homo sapiens [Talieri 2004]
- medicine (ectopic expression of KLK7 in pancreatic cancer cells leads to a reduction in cell adhesion to vitronectin that may result from the cleavage of uPAR from the cell surface. KLK 7 expression, plays an important role in the dissemination of tumor cells through the production of soluble uPAR in pancreatic cancer); Homo sapiens [Ramani 2008c]
- medicine (expression of full-length KLK7 mRNA may represent a new prognostic marker in breast cancer disease); Homo sapiens [Baretton 2006]
- medicine (kallikrein 7 may be useful in clinics as biomarkers for the detection and monitoring of non-small cell lung cancer); Homo sapiens [Planque 2005]
- medicine (the KLK7 polymorphism does not confer a risk for eczema); Homo sapiens [Weidinger 2008]
- molecular biology (an activity assay for human kallikrein 7 is developed using a blue-fluorescent acridone dye, featuring a remarkably long lifetime that can be quenched by either of the 2 natural amino acids, tyrosine and tryptophan. Incorporating this probe and 1 of the quenching amino acids on either side of the scissile bond of the substrate peptide makes it possible to monitor the enzymatic activity by quantifying the increase in the fluorescence lifetime signal. A systematic investigation of substrate structures leads to a homogenous, microplate-based, compound profiling assay that yields inhibitory constants down into the single-digit nanomolar range); Homo sapiens [Doering 2009]
- molecular biology (kallikrein 7 and antileukoprotease are down-regulated in prostate cancers); Homo sapiens [Xuan 2008]
- molecular biology (kallikrein 7 may play a critical role in the invasion of cancer cells in which it is aberrantly expressed by degrading important cell adhesive molecules like desmogleins and E-cadherin); Homo sapiens [Ramani 2008b]

Names used:
- KLK7 belongs to the kallikrein-related peptidase family; Homo sapiens [Talieri 2009]
- the enzyme belongs to the human tissue kallikrein serine proteinase family; Homo sapiens [Debela 2007]
- the enzyme belongs to the kallikrein subgroup of the serine protease enzyme family; Homo sapiens [Psyrri 2008]
- the enzyme belongs to the multigene kallikrein serine protease family; Homo sapiens [Fernandez 2007]
- hK7; Homo sapiens [Caubet 2004, Tian 2004, Psyrri 2008, Debela 2007]
- hK7 (exhibits a chymotrypsin-like specificity preferring large hydrophobic or polar residues at the P1 position); Homo sapiens [Debela 2006]
- HSCCE; Homo sapiens [Prezas 2006b]
- human stratum corneum chymotryptic enzyme; Homo sapiens [Prezas 2006b, Debela 2006, Debela 2007]
- K7; Homo sapiens [Yousef 2001]
- kallikrein 7; Homo sapiens, Canis lupus familiaris, Rattus norvegicus [Diamandis 2004, Kishi 2004, Baretton 2006, Tian 2004, Talieri 2004, Psyrri 2008, Prezas 2006b, Singh 2008, Fernandez 2007, Stenshamn 2006, Ramani 2008a, Johnson 2007, Shan 2006, Fernandez 2008, Debela 2008, Buraczewska 2009, Xuan 2008, Eissa 2008, Dong 2008, Ramani 2008b, Termini 2008, Weidinger 2008, Doering 2009, Ramani 2008c, Li 2009]
- kallikrein 7; further papers [Termini 2010, Morizane 2010, Shropshire 2014, Li 2014]
- kallikrein 7 (the human kallikrein gene 7 is also known as the human stratum corneum chymotryptic enzyme); Homo sapiens [Psyrri 2008]
- kallikrein-7; Homo sapiens [Arama 2015]
- kallikrein-related peptidase; Homo sapiens [Singh 2008, Gabril 2010]
- kallikrein-related peptidase 7; Homo sapiens [Dong 2010, Talieri 2009, Ramani 2011, Jamaspishvili 2011, Oliveira 2015, Walker 2014]
- KLK7; Homo sapiens, Mus musculus, Rattus norvegicus [Planque 2005, Tan 2006, Prezas 2006a, Caubet 2004, Talieri 2004, Prezas 2006b, Deraison 2007, Debela 2007, Debela 2008, Pettus 2009, Eissa 2008, Dong 2008, Termini 2008, Weidinger 2008, Ramani 2008c, Gabril 2010, Ohler 2010, Dong 2010, Li 2009, Morizane 2010, Talieri 2009, Ramani 2011, Jamaspishvili 2011, Oliveira 2015, Walker 2014]
- KLK7; further papers [Shropshire 2014, Arama 2015, Li 2014, de Veer 2017]
- SCCE; Homo sapiens [Boeckmann 2003, Yousef 2001, Egelrud 1993, Hansson 1994, Skytt 1995, Franzke 1996, Tanimoto 1999, Nylander-Lundqvist 1997, Yousef 2000, Ny 2004, Caubet 2004, Vasilopoulos 2004, Tian 2004]
- stratum corneum chymotryptic enzyme; Homo sapiens [Li 2014]
- tissue kallikrein; Rattus norvegicus [El Moujahed 1990]
- tissue kallikrein 7; Homo sapiens [Baretton 2006, Debela 2007]

References:
[Boeckmann 2003] Boeckmann, B.; Bairoch, A.; Apweiler, R.; Blatter, M.C.; Estreicher, A.; Gasteiger, E.; Martin M.J.; Michoud, K.; O'Donovan, C.; Phan, I.; Pilbout, S.; Schneider, M. The SWISS-PROT protein knowledgebase and its supplement TrEMBL (2003), Nucleic Acids Res., 31, 365-370.
[El Moujahed 1990] El Moujahed, A.; Gutman, N.; Brillard, M.; Gauthier, F. Substrate specificity of two kallikrein family gene products isolated from the rat submandibular gland (1990), FEBS Lett., 265, 137-140.
[Yousef 2001] Yousef, G.M.; Diamandis, E.P. The new human tissue kallikrein gene family: structure, function, and association to disease (2001), Endocr. Rev., 22, 184-204.
[Lundstrom 1991] Lundstrom, A.; Egelrud, T. Stratum corneum chymotryptic enzyme: a proteinase which may be generally present in the stratum corneum and with a possible involvement in desquamation (1991), Acta Derm. Venereol., 71, 471-474.
[Egelrud 1993] Egelrud, T. Purification and preliminary characterization of stratum corneum chymotryptic enzyme: a proteinase that may be involved in desquamation (1993), J. Invest. Dermatol., 101, 200-204.
[Hansson 1994] Hansson, L.; Stromqvist, M.; Backman, A.; Wallbrandt, P.; Carlstein, A.; Egelrud, T. Cloning, expression, and characterization of stratum corneum chymotryptic enzyme. A skin-specific human serine proteinase (1994), J. Biol. Chem., 269, 19420-19426.
[Skytt 1995] Skytt, A.; Stromqvist, M.; Egelrud, T. Primary substrate specificity of recombinant human stratum corneum chymotryptic enzyme (1995), Biochem. Biophys. Res. Commun., 211, 586-589.
[Franzke 1996] Franzke, C.W.; Baici, A.; Bartels, J.; Christophers, E.; Wiedow, O. Antileukoprotease inhibits stratum corneum chymotryptic enzyme. Evidence for a regulative function in desquamation (1996), J. Biol. Chem., 271, 21886-21890.
[Tanimoto 1999] Tanimoto, H.; Underwood, L.J.; Shigemasa, K.; Yan Yan, M.S.; Clarke, J.; Parmley, T.H.; O'Brien, T.J. The stratum corneum chymotryptic enzyme that mediates shedding and desquamation of skin cells is highly overexpressed in ovarian tumor cells (1999), Cancer, 86, 2074-2082.
[Nylander-Lundqvist 1997] Nylander-Lundqvist, E.; Egelrud, T. Formation of active IL-1 beta from pro-IL-1 beta catalyzed by stratum corneum chymotryptic enzyme in vitro (1997), Acta Derm. Venereol., 77, 203-206.
[Yousef 2000] Yousef, G.M.; Scorilas, A.; Magklara, A.; Soosaipillai, A.; Diamandis, E.P. The KLK7 (PRSS6) gene, encoding for the stratum corneum chymotryptic enzyme is a new member of the human kallikrein gene family - genomic characterization, mapping, tissue expression and hormonal regulation (2000), Gene, 254, 119-128.
[Ny 2004] Ny, A.; Egelrud, T. Epidermal hyperproliferation and decreased skin barrier function in mice overexpressing stratum corneum chymotryptic enzyme (2004), Acta Derm. Venereol., 84, 18-22.
[Planque 2005] Planque, C.; de Monte, M.; Guyetant, S.; Rollin, J.; Desmazes, C.; Panel, V.; Lemarie, E.; Courty, Y. KLK5 and KLK7, two members of the human tissue kallikrein family, are differentially expressed in lung cancer (2005), Biochem. Biophys. Res. Commun., 329, 1260-1266.
[Tan 2006] Tan, O.L.; Whitbread, A.K.; Clements, J.A.; Dong, Y. Kallikrein-related peptidase (KLK) family mRNA variants and protein isoforms in hormone-related cancers: do they have a function? (2006), Biol. Chem., 387, 697-705.
[Prezas 2006a] Prezas, P.; Arlt, M.J.; Viktorov, P.; Soosaipillai, A.; Holzscheiter, L.; Schmitt, M.; Talieri, M.; Diamandis, E.P.; Krueger, A.; Magdolen, V. Overexpression of the human tissue kallikrein genes KLK4, 5, 6, and 7 increases the malignant phenotype of ovarian cancer cells (2006), Biol. Chem., 387, 807-811.
[Diamandis 2004] Diamandis, E.P.; Scorilas, A.; Kishi, T.; Blennow, K.; Luo, L.Y.; Soosaipillai, A.; Rademaker, A.W.; Sjogren, M. Altered kallikrein 7 and 10 concentrations in cerebrospinal fluid of patients with Alzheimers disease and frontotemporal dementia (2004), Clin. Biochem., 37, 230-237.
[Kishi 2004] Kishi, T.; Soosaipillai, A.; Grass, L.; Little, S.P.; Johnstone, E.M.; Diamandis, E.P. Development of an immunofluorometric assay and quantification of human kallikrein 7 in tissue extracts and biological fluids (2004), Clin. Chem., 50, 709-716.
[Baretton 2006] Baretton, G.; Luther, T.; Tjan-Heijnen, V.C.; Talieri, M.; Schmitt, M.; Sweep, F.C.; Span, P.N.; Magdolen, V. Quantitative reverse transcription-PCR assay for detection of mRNA encoding full-length human tissue kallikrein 7: prognostic relevance of KLK7 mRNA expression in breast cancer (2006), Clin. Chem., 52, 1070-1079.
[Santin 2004] Santin, A.D.; Cane, S.; Bellone, S.; Bignotti, E.; Palmieri, M.; De Las Casas, L.E.; Roman, J.J.; Anfossi, S.; OBrien, T.; Pecorelli, S. The serine protease stratum corneum chymotryptic enzyme (kallikrein 7) is highly overexpressed in squamous cervical cancer cells (2004), Gynecol. Oncol., 94, 283-288.
[Caubet 2004] Caubet, C.; Jonca, N.; Brattsand, M.; Guerrin, M.; Bernard, D.; Schmidt, R.; Egelrud, T.; Simon, M.; Serre, G. Degradation of corneodesmosome proteins by two serine proteases of the kallikrein family, SCTE/KLK5/hK5 and SCCE/KLK7/hK7 (2004), J. Invest. Dermatol., 122, 1235-1244.
[Vasilopoulos 2004] Vasilopoulos, Y.; Cork, M.J.; Murphy, R.; Williams, H.C.; Robinson, D.A.; Duff, G.W.; Ward, S.J.; Tazi-Ahnini, R. Genetic association between an AACC insertion in the 3UTR of the stratum corneum chymotryptic enzyme gene and atopic dermatitis (2004), J. Invest. Dermatol., 123, 62-66.
[Tian 2004] Tian, X.; Shigemasa, K.; Hirata, E.; Gu, L.; Uebaba, Y.; Nagai, N.; OBrien, T.J.; Ohama, K. Expression of human kallikrein 7 (hK7/SCCE) and its inhibitor antileukoprotease (ALP/SLPI) in uterine endocervical glands and in cervical adenocarcinomas (2004), Oncol. Rep., 12, 1001-1006.
[Talieri 2004] Talieri, M.; Diamandis, E.P.; Gourgiotis, D.; Mathioudaki, K.; Scorilas, A. Expression analysis of the human kallikrein 7 (KLK7) in breast tumors: A new potential biomarker for prognosis of breast carcinoma (2004), Thromb. Haemost., 91, 180-186.
[Psyrri 2008] Psyrri, A.; Kountourakis, P.; Scorilas, A.; Markakis, S.; Camp, R.; Kowalski, D.; Diamandis, E.P.; Dimopoulos, M.A. Human tissue kallikrein 7, a novel biomarker for advanced ovarian carcinoma using a novel in situ quantitative method of protein expression (2008), Ann. Oncol., 19, 1271-1277.
[Prezas 2006b] Prezas, P.; Scorilas, A.; Yfanti, C.; Viktorov, P.; Agnanti, N.; Diamandis, E.; Talieri, M. The role of human tissue kallikreins 7 and 8 in intracranial malignancies (2006), Biol. Chem., 387, 1607-1612.
[Singh 2008] Singh, J.; Naran, A.; Misso, N.L.; Rigby, P.J.; Thompson, P.J.; Bhoola, K.D. Expression of kallikrein-related peptidases (KRP/hK5, 7, 6, 8) in subtypes of human lung carcinoma (2008), Int. Immunopharmacol., 8, 300-306.
[Debela 2006] Debela, M.; Magdolen, V.; Schechter, N.; Valachova, M.; Lottspeich, F.; Craik, C.S.; Choe, Y.; Bode, W.; Goettig, P. Specificity profiling of seven human tissue kallikreins reveals individual subsite preferences (2006), J. Biol. Chem., 281, 25678-25688.
[Deraison 2007] Deraison, C.; Bonnart, C.; Lopez, F.; Besson, C.; Robinson, R.; Jayakumar, A.; Wagberg, F.; Brattsand, M.; Hachem, J.P.; Leonardsson, G.; Hovnanian, A. LEKTI fragments specifically inhibit KLK5, KLK7, and KLK14 and control desquamation through a pH-dependent interaction (2007), Mol. Biol. Cell, 18, 3607-3619.
[Debela 2007] Debela, M.; Hess, P.; Magdolen, V.; Schechter, N.M.; Steiner, T.; Huber, R.; Bode, W.; Goettig, P. Chymotryptic specificity determinants in the 1.0 A structure of the zinc-inhibited human tissue kallikrein 7 (2007), Proc. Natl. Acad. Sci. USA, 104, 16086-16091.
[Fernandez 2007] Fernandez, I.S.; Staendker, L.; Forssmann, W.G.; Gimenez-Gallego, G.; Romero, A. Crystallization and preliminary crystallographic studies of human kallikrein 7, a serine protease of the multigene kallikrein family (2007), Acta Crystallogr. Sect. F, F63, 669-672.
[Stenshamn 2006] Stenshamn, K.; Bongcam-Rudloff, E.; Hillbertz, N.S.; Nodtvedt, A.; Bergvall, K.; Hedhammar, A.; Andersson, G. Evaluation of kallikrein 7 as a disease-causing gene for canine atopic dermatitis using microsatellite-based association mapping (2006), Anim. Genet., 37, 601-603.
[Ramani 2008a] Ramani, V.C.; Haun, R.S. The extracellular matrix protein fibronectin is a substrate for kallikrein 7 (2008), Biochem. Biophys. Res. Commun., 369, 1169-1173.
[Johnson 2007] Johnson, S.K.; Ramani, V.C.; Hennings, L.; Haun, R.S. Kallikrein 7 enhances pancreatic cancer cell invasion by shedding E-cadherin (2007), Cancer, 109, 1811-1820.
[Shan 2006] Shan, S.J.; Scorilas, A.; Katsaros, D.; Rigault de la Longrais, I.; Massobrio, M.; Diamandis, E.P. Unfavorable prognostic value of human kallikrein 7 quantified by ELISA in ovarian cancer cytosols (2006), Clin. Chem., 52, 1879-1886.
[Fernandez 2008] Fernandez, I.S.; Staendker, L.; Maegert, H.J.; Forssmann, W.G.; Gimenez-Gallego, G.; Romero, A. Crystal structure of human epidermal kallikrein 7 (hK7) synthesized directly in its native state in E. coli: insights into the atomic basis of its inhibition by LEKTI domain 6 (LD6) (2008), J. Mol. Biol., 377, 1488-1497.
[Debela 2008] Debela, M.; Beaufort, N.; Magdolen, V.; Schechter, N.M.; Craik, C.S.; Schmitt, M.; Bode, W.; Goettig, P. Structures and specificity of the human kallikrein-related peptidases KLK 4, 5, 6, and 7 (2008), Biol. Chem., 389, 623-632.
[Pettus 2009] Pettus, J.R.; Johnson, J.J.; Shi, Z.; Davis, J.W.; Koblinski, J.; Ghosh, S.; Liu, Y.; Ravosa, M.J.; Frazier, S.; Stack, M.S. Multiple kallikrein (KLK 5, 7, 8, and 10) expression in squamous cell carcinoma of the oral cavity (2009), Histol. Histopathol., 24, 197-207.
[Buraczewska 2009] Buraczewska, I.; Berne, B.; Lindberg, M.; Loden, M.; Toermae, H. Long-term treatment with moisturizers affects the mRNA levels of genes involved in keratinocyte differentiation and desquamation (2009), Arch. Dermatol. Res., 301, 175-181.
[Xuan 2008] Xuan, Q.; Yang, X.; Mo, L.; Huang, F.; Pang, Y.; Qin, M.; Chen, Z.; He, M.; Wang, Q.; Mo, Z.N. Expression of the serine protease kallikrein 7 and its inhibitor antileukoprotease is decreased in prostate cancer (2008), Arch. Pathol. Lab. Med., 132, 1796-1801.
[Eissa 2008] Eissa, A.; Diamandis, E.P. Human tissue kallikreins as promiscuous modulators of homeostatic skin barrier functions (2008), Biol. Chem., 389, 669-680.
[Dong 2008] Dong, Y.; Matigian, N.; Harvey, T.J.; Samaratunga, H.; Hooper, J.D.; Clements, J.A. Tissue-specific promoter utilisation of the kallikrein-related peptidase genes, KLK5 and KLK7, and cellular localisation of the encoded proteins suggest roles in exocrine pancreatic function (2008), Biol. Chem., 389, 99-109.
[Ramani 2008b] Ramani, V.C.; Hennings, L.; Haun, R.S. Desmoglein 2 is a substrate of kallikrein 7 in pancreatic cancer (2008), BMC Cancer, 8, 373.
[Termini 2008] Termini, L.; Boccardo, E.; Esteves, G.H.; Hirata, R.; Martins, W.K.; Colo, A.E.; Neves, E.J.; Villa, L.L.; Reis, L.F. Characterization of global transcription profile of normal and HPV-immortalized keratinocytes and their response to TNF treatment (2008), BMC Med. Genomics, 1, 29.
[Weidinger 2008] Weidinger, S.; Baurecht, H.; Wagenpfeil, S.; Henderson, J.; Novak, N.; Sandilands, A.; Chen, H.; Rodriguez, E.; ORegan, G.M.; Watson, R.; Liao, H.; Zhao, Y.; Barker, J.N.; Allen, M.; Reynolds, N.; Meggitt, S.; Northstone, K.; Smith, G.D.; Strobl, C.; Stahl, C.; Kneib, T.; Klopp, N.; Bieber, T.; Behren, B.e.h.r.e.n.d. Analysis of the individual and aggregate genetic contributions of previously identified serine peptidase inhibitor Kazal type 5 (SPINK5), kallikrein-related peptidase 7 (KLK7), and filaggrin (FLG) polymorphisms to eczema risk (2008), J. Allergy Clin. Immunol., 122, 560-568.
[Doering 2009] Doering, K.; Meder, G.; Hinnenberger, M.; Woelcke, J.; Mayr, L.M.; Hassiepen, U. A fluorescence lifetime-based assay for protease inhibitor profiling on human kallikrein 7 (2009), J. Biomol. Screen., 14, 1-9.
[Ramani 2008c] Ramani, V.C.; Haun, R.S. Expression of kallikrein 7 diminishes pancreatic cancer cell adhesion to vitronectin and enhances urokinase-type plasminogen activator receptor shedding (2008), Pancreas, 37, 399-404.
[Gabril 2010] Gabril, M.; White, N.M.; Moussa, M.; Chow, T.F.; Metias, S.M.; Fatoohi, E.; Yousef, G.M. Immunohistochemical analysis of kallikrein-related peptidases in the normal kidney and renal tumors: potential clinical implications (2010), Biol. Chem., 391, 403-409.
[Ohler 2010] Ohler, A.; Debela, M.; Wagner, S.; Magdolen, V.; Becker-Pauly, C. Analyzing the protease web in skin: meprin metalloproteases are activated specifically by KLK4, 5 and 8 vice versa leading to processing of proKLK7 thereby triggering its activation (2010), Biol. Chem., 391, 455-460.
[Dong 2010] Dong, Y.; Tan, O.L.; Loessner, D.; Stephens, C.; Walpole, C.; Boyle, G.M.; Parsons, P.G.; Clements, J.A. Kallikrein-related peptidase 7 promotes multicellular aggregation via the alpha(5)beta(1) integrin pathway and paclitaxel chemoresistance in serous epithelial ovarian carcinoma (2010), Cancer Res., 70, 2624-2633.
[Li 2009] Li, X.; Liu, J.; Wang, Y.; Zhang, L.; Ning, L.; Feng, Y. Parallel underexpression of kallikrein 5 and kallikrein 7 mRNA in breast malignancies (2009), Cancer Sci., 100, 601-607.
[Termini 2010] Termini, L.; Maciag, P.C.; Soares, F.A.; Nonogaki, S.; Pereira, S.M.; Alves, V.A.; Longatto-Filho, A.; Villa, L.L. Analysis of human kallikrein 7 expression as a potential biomarker in cervical neoplasia (2010), Int. J. Cancer, 127, 485-490.
[Morizane 2010] Morizane, S.; Yamasaki, K.; Kabigting, F.D.; Gallo, R.L. Kallikrein expression and cathelicidin processing are independently controlled in keratinocytes by calcium, vitamin D3, and retinoic acid (2010), J. Invest. Dermatol., 130, 1297-1306.
[Talieri 2009] Talieri, M.; Mathioudaki, K.; Prezas, P.; Alexopoulou, D.K.; Diamandis, E.P.; Xynopoulos, D.; Ardavanis, A.; Arnogiannaki, N.; Scorilas, A. Clinical significance of kallikrein-related peptidase 7 (KLK7) in colorectal cancer (2009), Thromb. Haemost., 101, 741-747.
[Ramani 2011] Ramani, V.C.; Kaushal, G.P.; Haun, R.S. Proteolytic action of kallikrein-related peptidase 7 produces unique active matrix metalloproteinase-9 lacking the C-terminal hemopexin domains (2011), Biochim. Biophys. Acta, 1813, 1525-1531.
[Jamaspishvili 2011] Jamaspishvili, T.; Scorilas, A.; Kral, M.; Khomeriki, I.; Kurfurstova, D.; Kolar, Z.; Bouchal, J. Immunohistochemical localization and analysis of kallikrein-related peptidase 7 and 11 expression in paired cancer and benign foci in prostate cancer patients (2011), Neoplasma, 58, 298-303.
[Oliveira 2015] Oliveira, J.R.; Bertolin, T.C.; Andrade, D.; Oliveira, L.C.; Kondo, M.Y.; Santos, J.A.; Blaber, M.; Juliano, L.; Severino, B.; Caliendo, G.; Santagada, V.; Juliano, M.A. Specificity studies on Kallikrein-related peptidase 7 (KLK7) and effects of osmolytes and glycosaminoglycans on its peptidase activity (2015), Biochim. Biophys. Acta, 1854, 73-83.
[Walker 2014] Walker, F.; Nicole, P.; Jallane, A.; Soosaipillai, A.; Mosbach, V.; Oikonomopoulou, K.; Diamandis, E.P.; Magdolen, V.; Darmoul, D. Kallikrein-related peptidase 7 (KLK7) is a proliferative factor that is aberrantly expressed in human colon cancer (2014), Biol. Chem., 395, 1075-1086.
[Shropshire 2014] Shropshire, T.D.; Reifert, J.; Rajagopalan, S.; Baker, D.; Feinstein, S.C.; Daugherty, P.S. Amyloid ? peptide cleavage by kallikrein 7 attenuates fibril growth and rescues neurons from Abeta-mediated toxicity in vitro (2014), Biol. Chem., 395, 109-118.
[Arama 2015] Arama, D.; Soualmia, F.; Lisowski, V.; Longevial, J.; Bosc, E.; Maillard, L.; Martinez, J.; Masurier, N.; El Amri, C. Pyrido-imidazodiazepinones as a new class of reversible inhibitors of human kallikrein 7 (2015), Eur. J. Med. Chem., 93, 203-213.
[Li 2014] Li, W.; Zhao, Y.; Ren, L.; Wu, X. Serum human kallikrein 7 represents a new marker for cervical cancer (2014), Med. Oncol., 31, 208.
[Murafuji 2019] Murafuji, H.; Muto, T.; Goto, M.; Imajo, S.; Sugawara, H.; Oyama, Y.; Minamitsuji, Y.; Miyazaki, S.; Murai, K.; Fujioka, H. Discovery and structure-activity relationship of imidazolinylindole derivatives as kallikrein 7 inhibitors (2019), Bioorg. Med. Chem. Lett., 29, 334-338 .
[de Veer 2017] de Veer, S.J.; Furio, L.; Swedberg, J.E.; Munro, C.A.; Brattsand, M.; Clements, J.A.; Hovnanian, A.; Harris, J.M. Selective substrates and inhibitors for kallikrein-related peptidase 7 (KLK7) shed light on KLK proteolytic activity in the stratum corneum (2017), J. Invest. Dermatol., 137, 430-439 .
[Silva 2017] Silva, L.M.; Stoll, T.; Kryza, T.; Stephens, C.R.; Hastie, M.L.; Irving-Rodgers, H.F.; Dong, Y.; Gorman, J.J.; Clements, J.A. Mass spectrometry-based determination of kallikrein-related peptidase 7 (KLK7) cleavage preferences and subsite dependency (2017), Sci. Rep., 7, 6789 .